Enzyme: indolepyruvate C-methyltransferase
EC 2.1.1.47
Class: Transferases > Transferring one-carbon groups > Methyltransferases
Systematic name: S-adenosyl-L-methionine:(indol-3-yl)pyruvate C3-methyltransferase
Also called: ind1 (gene name); indolepyruvate methyltransferase; indolepyruvate 3-methyltransferase; indolepyruvic acid methyltransferase; S-adenosyl-L-methionine:indolepyruvate C-methyltransferase

[Reaction]
- S-adenosyl-L-methionine + (indol-3-yl)pyruvate = S-adenosyl-L-homocysteine + (R)-3-(indol-3-yl)-2-oxobutanoate

[Reactions in KEGG]
- S-Adenosyl-L-methionine + Indolepyruvate <=> S-Adenosyl-L-homocysteine + 3-Methylindolepyruvate (R01973)
- S-Adenosyl-L-methionine + Indolepyruvate <=> S-Adenosyl-L-homocysteine + (R)-3-(Indol-3-yl)-2-oxobutyrate (R01972)

[Substrates]
- S-adenosyl-L-methionine; (indol-3-yl)pyruvate

[Products]
- S-adenosyl-L-homocysteine; (R)-3-(indol-3-yl)-2-oxobutanoate

[Pathways]
- Tryptophan metabolism (map00380)
- Metabolic pathways (map01100)

[Comment]
- The enzyme, characterized from the bacterium Streptomyces griseus, is involved in the biosynthesis of the antibacterial drug indolmycin.

[Orthologs]
- indolepyruvate C-methyltransferase (ind1, K22590)

[History]
- EC 2.1.1.47 created 1976, modified 2016

[References]
- Hornemann U et al. Demonstration of a C-methylating enzyme in cell free extracts of indolmycin-producing Streptomyces griseus. Biochem Biophys Res Commun 39:594-9 (1970) PMID:5490210
- Hornemann U et al. The biosynthesis of indolmycin. J Am Chem Soc 93:3028-35 (1971) PMID:5095271
- Speedie MK et al. Isolation and characterization of tryptophan transaminase and indolepyruvate C-methyltransferase. Enzymes involved in indolmycin biosynthesis in Streptomyces  griseus. J Biol Chem 250:7819-25 (1975) PMID:809439
- Du YL et al. In vitro reconstitution of indolmycin biosynthesis reveals the molecular basis of oxazolinone assembly. Proc Natl Acad Sci U S A 112:2717-22 (2015) PMID:25730866
